1,2-Dimethylhydrazine (part 12 of 21)
Mus musculus, Comparative Toxicogenomics Database, MeSH D019813

- [1,2-Dimethylhydrazine co-treated with Folic Acid] results in decreased expression of MOB4 mRNA (PMID 22206623)
- [1,2-Dimethylhydrazine co-treated with Folic Acid] results in increased expression of MOCS1 mRNA (PMID 22206623)
- [1,2-Dimethylhydrazine co-treated with Folic Acid] results in decreased expression of MOCS2 mRNA (PMID 22206623)
- [1,2-Dimethylhydrazine co-treated with Folic Acid] results in decreased expression of MOCS3 mRNA (PMID 22206623)
- Folic Acid inhibits the reaction [1,2-Dimethylhydrazine results in increased expression of MOGS mRNA] (PMID 22206623)
- [1,2-Dimethylhydrazine co-treated with Folic Acid] results in decreased expression of MON1A mRNA (PMID 22206623)
- Folic Acid inhibits the reaction [1,2-Dimethylhydrazine results in decreased expression of MON1B mRNA] (PMID 22206623)
- [1,2-Dimethylhydrazine co-treated with Folic Acid] results in decreased expression of MON2 mRNA (PMID 22206623)
- [1,2-Dimethylhydrazine co-treated with Folic Acid] results in decreased expression of MORF4L1 mRNA (PMID 22206623)
- [1,2-Dimethylhydrazine co-treated with Folic Acid] results in decreased expression of MORF4L2 mRNA (PMID 22206623)
- [1,2-Dimethylhydrazine co-treated with Folic Acid] results in decreased expression of MORN4 mRNA (PMID 22206623)
- Folic Acid inhibits the reaction [1,2-Dimethylhydrazine results in decreased expression of MOSPD1 mRNA] (PMID 22206623)
- [1,2-Dimethylhydrazine co-treated with Folic Acid] results in increased expression of MOSPD3 mRNA (PMID 22206623)
- [1,2-Dimethylhydrazine co-treated with Folic Acid] results in decreased expression of MPC1 mRNA (PMID 22206623)
- [1,2-Dimethylhydrazine co-treated with Folic Acid] results in decreased expression of MPC2 mRNA (PMID 22206623)
- [1,2-Dimethylhydrazine co-treated with Folic Acid] results in decreased expression of MPDU1 mRNA (PMID 22206623)
- [1,2-Dimethylhydrazine co-treated with Folic Acid] results in decreased expression of MPG mRNA (PMID 22206623)
- [1,2-Dimethylhydrazine co-treated with Folic Acid] results in decreased expression of MPHOSPH6 mRNA (PMID 22206623)
- [1,2-Dimethylhydrazine co-treated with Folic Acid] results in increased expression of MPHOSPH8 mRNA (PMID 22206623)
- [1,2-Dimethylhydrazine co-treated with Folic Acid] results in decreased expression of MPI mRNA (PMID 22206623)
- [1,2-Dimethylhydrazine co-treated with Folic Acid] results in decreased expression of MPLKIP mRNA (PMID 22206623)
- [1,2-Dimethylhydrazine co-treated with Folic Acid] results in decreased expression of MPND mRNA (PMID 22206623)
- Arsenic Trioxide promotes the reaction [1,2-Dimethylhydrazine results in increased activity of MPO protein] (PMID 30090573)
- [1,2-Dimethylhydrazine co-treated with Folic Acid] results in decreased expression of MPP1 mRNA (PMID 22206623)
- [1,2-Dimethylhydrazine co-treated with Folic Acid] results in decreased expression of MPRIP mRNA (PMID 22206623)
- Folic Acid inhibits the reaction [1,2-Dimethylhydrazine results in decreased expression of MPST mRNA] (PMID 22206623)
- [1,2-Dimethylhydrazine co-treated with Folic Acid] results in decreased expression of MPV17 mRNA (PMID 22206623)
- [1,2-Dimethylhydrazine co-treated with Folic Acid] results in decreased expression of MPV17L2 mRNA (PMID 22206623)
- [1,2-Dimethylhydrazine co-treated with Folic Acid] results in decreased expression of MPZL1 mRNA (PMID 22206623)
- [1,2-Dimethylhydrazine co-treated with Folic Acid] results in decreased expression of MRFAP1 mRNA (PMID 22206623)
- Folic Acid inhibits the reaction [1,2-Dimethylhydrazine results in increased expression of MRGPRF mRNA] (PMID 22206623)
- [1,2-Dimethylhydrazine co-treated with Folic Acid] results in decreased expression of MRI1 mRNA (PMID 22206623)
- [1,2-Dimethylhydrazine co-treated with Folic Acid] results in decreased expression of MRPL10 mRNA (PMID 22206623)
- [1,2-Dimethylhydrazine co-treated with Folic Acid] results in increased expression of MRPL11 mRNA (PMID 22206623)
- Folic Acid inhibits the reaction [1,2-Dimethylhydrazine results in increased expression of MRPL12 mRNA] (PMID 22206623)
- [1,2-Dimethylhydrazine co-treated with Folic Acid] results in decreased expression of MRPL13 mRNA (PMID 22206623)
- [1,2-Dimethylhydrazine co-treated with Folic Acid] results in decreased expression of MRPL14 mRNA (PMID 22206623)
- Folic Acid inhibits the reaction [1,2-Dimethylhydrazine results in decreased expression of MRPL17 mRNA] (PMID 22206623)
- [1,2-Dimethylhydrazine co-treated with Folic Acid] results in decreased expression of MRPL18 mRNA (PMID 22206623)
- [1,2-Dimethylhydrazine co-treated with Folic Acid] results in increased expression of MRPL2 mRNA (PMID 22206623)
- [1,2-Dimethylhydrazine co-treated with Folic Acid] results in decreased expression of MRPL20 mRNA (PMID 22206623)
- [1,2-Dimethylhydrazine co-treated with Folic Acid] results in decreased expression of MRPL22 mRNA (PMID 22206623)
- [1,2-Dimethylhydrazine co-treated with Folic Acid] results in decreased expression of MRPL23 mRNA (PMID 22206623)
- [1,2-Dimethylhydrazine co-treated with Folic Acid] results in decreased expression of MRPL27 mRNA (PMID 22206623)
- Folic Acid inhibits the reaction [1,2-Dimethylhydrazine results in increased expression of MRPL28 mRNA] (PMID 22206623)
- [1,2-Dimethylhydrazine co-treated with Folic Acid] results in decreased expression of MRPL3 mRNA (PMID 22206623)
- Folic Acid inhibits the reaction [1,2-Dimethylhydrazine results in increased expression of MRPL32 mRNA] (PMID 22206623)
- [1,2-Dimethylhydrazine co-treated with Folic Acid] results in decreased expression of MRPL33 mRNA (PMID 22206623)
- [1,2-Dimethylhydrazine co-treated with Folic Acid] results in decreased expression of MRPL34 mRNA (PMID 22206623)
- [1,2-Dimethylhydrazine co-treated with Folic Acid] results in decreased expression of MRPL36 mRNA (PMID 22206623)
- Folic Acid inhibits the reaction [1,2-Dimethylhydrazine results in increased expression of MRPL37 mRNA] (PMID 22206623)
- [1,2-Dimethylhydrazine co-treated with Folic Acid] results in decreased expression of MRPL39 mRNA (PMID 22206623)
- Folic Acid inhibits the reaction [1,2-Dimethylhydrazine results in increased expression of MRPL40 mRNA] (PMID 22206623)
- Folic Acid inhibits the reaction [1,2-Dimethylhydrazine results in decreased expression of MRPL41 mRNA] (PMID 22206623)
- [1,2-Dimethylhydrazine co-treated with Folic Acid] results in decreased expression of MRPL42 mRNA (PMID 22206623)
- [1,2-Dimethylhydrazine co-treated with Folic Acid] results in decreased expression of MRPL43 mRNA (PMID 22206623)
- [1,2-Dimethylhydrazine co-treated with Folic Acid] results in decreased expression of MRPL44 mRNA (PMID 22206623)
- [1,2-Dimethylhydrazine co-treated with Folic Acid] results in decreased expression of MRPL46 mRNA (PMID 22206623)
- [1,2-Dimethylhydrazine co-treated with Folic Acid] results in increased expression of MRPL48 mRNA (PMID 22206623)
- [1,2-Dimethylhydrazine co-treated with Folic Acid] results in decreased expression of MRPL50 mRNA (PMID 22206623)
- [1,2-Dimethylhydrazine co-treated with Folic Acid] results in decreased expression of MRPL51 mRNA (PMID 22206623)
- [1,2-Dimethylhydrazine co-treated with Folic Acid] results in decreased expression of MRPL52 mRNA (PMID 22206623)
- [1,2-Dimethylhydrazine co-treated with Folic Acid] results in decreased expression of MRPL53 mRNA (PMID 22206623)
- [1,2-Dimethylhydrazine co-treated with Folic Acid] results in decreased expression of MRPL54 mRNA (PMID 22206623)
- [1,2-Dimethylhydrazine co-treated with Folic Acid] results in decreased expression of MRPL55 mRNA (PMID 22206623)
- [1,2-Dimethylhydrazine co-treated with Folic Acid] results in increased expression of MRPL57 mRNA (PMID 22206623)
- [1,2-Dimethylhydrazine co-treated with Folic Acid] results in decreased expression of MRPL9 mRNA (PMID 22206623)
- [1,2-Dimethylhydrazine co-treated with Folic Acid] results in decreased expression of MRPS10 mRNA (PMID 22206623)
- [1,2-Dimethylhydrazine co-treated with Folic Acid] results in decreased expression of MRPS11 mRNA (PMID 22206623)
- [1,2-Dimethylhydrazine co-treated with Folic Acid] results in decreased expression of MRPS12 mRNA (PMID 22206623)
- [1,2-Dimethylhydrazine co-treated with Folic Acid] results in decreased expression of MRPS15 mRNA (PMID 22206623)
- [1,2-Dimethylhydrazine co-treated with Folic Acid] results in decreased expression of MRPS16 mRNA (PMID 22206623)
- [1,2-Dimethylhydrazine co-treated with Folic Acid] results in decreased expression of MRPS17 mRNA (PMID 22206623)
- [1,2-Dimethylhydrazine co-treated with Folic Acid] results in decreased expression of MRPS18A mRNA (PMID 22206623)
- Folic Acid inhibits the reaction [1,2-Dimethylhydrazine results in increased expression of MRPS2 mRNA] (PMID 22206623)
- [1,2-Dimethylhydrazine co-treated with Folic Acid] results in increased expression of MRPS21 mRNA (PMID 22206623)
- [1,2-Dimethylhydrazine co-treated with Folic Acid] results in decreased expression of MRPS22 mRNA (PMID 22206623)
- [1,2-Dimethylhydrazine co-treated with Folic Acid] results in decreased expression of MRPS23 mRNA (PMID 22206623)
- [1,2-Dimethylhydrazine co-treated with Folic Acid] results in decreased expression of MRPS24 mRNA (PMID 22206623)
- Folic Acid inhibits the reaction [1,2-Dimethylhydrazine results in increased expression of MRPS26 mRNA] (PMID 22206623)
- [1,2-Dimethylhydrazine co-treated with Folic Acid] results in decreased expression of MRPS28 mRNA (PMID 22206623)
- Folic Acid inhibits the reaction [1,2-Dimethylhydrazine results in increased expression of MRPS30 mRNA] (PMID 22206623)
- [1,2-Dimethylhydrazine co-treated with Folic Acid] results in decreased expression of MRPS31 mRNA (PMID 22206623)
- [1,2-Dimethylhydrazine co-treated with Folic Acid] results in decreased expression of MRPS33 mRNA (PMID 22206623)
- [1,2-Dimethylhydrazine co-treated with Folic Acid] results in decreased expression of MRPS34 mRNA (PMID 22206623)
- Folic Acid inhibits the reaction [1,2-Dimethylhydrazine results in increased expression of MRPS35 mRNA] (PMID 22206623)
- [1,2-Dimethylhydrazine co-treated with Folic Acid] results in decreased expression of MRPS36 mRNA (PMID 22206623)
- [1,2-Dimethylhydrazine co-treated with Folic Acid] results in decreased expression of MRPS6 mRNA (PMID 22206623)
- Folic Acid inhibits the reaction [1,2-Dimethylhydrazine results in increased expression of MRPS7 mRNA] (PMID 22206623)
- [1,2-Dimethylhydrazine co-treated with Folic Acid] results in decreased expression of MRTFA mRNA (PMID 22206623)
- Folic Acid inhibits the reaction [1,2-Dimethylhydrazine results in increased expression of MRTO4 mRNA] (PMID 22206623)
- [1,2-Dimethylhydrazine co-treated with Folic Acid] results in decreased expression of MS4A8A mRNA (PMID 22206623)
- [1,2-Dimethylhydrazine co-treated with Folic Acid] results in decreased expression of MSANTD4 mRNA (PMID 22206623)
- [1,2-Dimethylhydrazine co-treated with Folic Acid] results in decreased expression of MSH2 mRNA (PMID 22206623)
- [1,2-Dimethylhydrazine co-treated with Folic Acid] results in decreased expression of MSH6 mRNA (PMID 22206623)
- [1,2-Dimethylhydrazine co-treated with Folic Acid] results in decreased expression of MSI1 mRNA (PMID 22206623)
- Folic Acid inhibits the reaction [1,2-Dimethylhydrazine results in decreased expression of MSI2 mRNA] (PMID 22206623)
- Folic Acid inhibits the reaction [1,2-Dimethylhydrazine results in decreased expression of MSL3 mRNA] (PMID 22206623)
- [1,2-Dimethylhydrazine co-treated with Folic Acid] results in decreased expression of MSMO1 mRNA (PMID 22206623)
- [1,2-Dimethylhydrazine co-treated with Folic Acid] results in decreased expression of MSRB2 mRNA (PMID 22206623)
- [1,2-Dimethylhydrazine co-treated with Folic Acid] results in decreased expression of MST1R mRNA (PMID 22206623)
- Folic Acid inhibits the reaction [1,2-Dimethylhydrazine results in increased expression of MSTO1 mRNA] (PMID 22206623)
- Folic Acid inhibits the reaction [1,2-Dimethylhydrazine results in increased expression of MT3 mRNA] (PMID 22206623)
- Folic Acid inhibits the reaction [1,2-Dimethylhydrazine results in increased expression of MTAP mRNA] (PMID 22206623)
- [1,2-Dimethylhydrazine co-treated with Folic Acid] results in increased expression of MTCH1 mRNA (PMID 22206623)
- [1,2-Dimethylhydrazine co-treated with Folic Acid] results in decreased expression of MTCH2 mRNA (PMID 22206623)
- [1,2-Dimethylhydrazine co-treated with Folic Acid] results in decreased expression of MTDH mRNA (PMID 22206623)
- [1,2-Dimethylhydrazine co-treated with Folic Acid] results in decreased expression of MTF2 mRNA (PMID 22206623)
- [1,2-Dimethylhydrazine co-treated with Folic Acid] results in decreased expression of MTFP1 mRNA (PMID 22206623)
- [1,2-Dimethylhydrazine co-treated with Folic Acid] results in decreased expression of MTFR1 mRNA (PMID 22206623)
- [1,2-Dimethylhydrazine co-treated with Folic Acid] results in decreased expression of MTFR1L mRNA (PMID 22206623)
- [1,2-Dimethylhydrazine co-treated with Folic Acid] results in increased expression of MTG2 mRNA (PMID 22206623)
- Folic Acid inhibits the reaction [1,2-Dimethylhydrazine results in increased expression of MTHFD1 mRNA] (PMID 22206623)
- [1,2-Dimethylhydrazine co-treated with Folic Acid] results in decreased expression of MTHFD1L mRNA (PMID 22206623)
- [1,2-Dimethylhydrazine co-treated with Folic Acid] results in decreased expression of MTHFSD mRNA (PMID 22206623)
- [1,2-Dimethylhydrazine co-treated with Folic Acid] results in increased expression of MTIF2 mRNA (PMID 22206623)
- [1,2-Dimethylhydrazine co-treated with Folic Acid] results in decreased expression of MTLN mRNA (PMID 22206623)
- [1,2-Dimethylhydrazine co-treated with Folic Acid] results in decreased expression of MTMR2 mRNA (PMID 22206623)
- [1,2-Dimethylhydrazine co-treated with Folic Acid] results in decreased expression of MTMR6 mRNA (PMID 22206623)
- [1,2-Dimethylhydrazine co-treated with Folic Acid] results in decreased expression of MTPAP mRNA (PMID 22206623)
- [1,2-Dimethylhydrazine co-treated with Folic Acid] results in decreased expression of MTRES1 mRNA (PMID 22206623)
- [1,2-Dimethylhydrazine co-treated with Folic Acid] results in decreased expression of MTREX mRNA (PMID 22206623)
- [1,2-Dimethylhydrazine co-treated with Folic Acid] results in decreased expression of MTX2 mRNA (PMID 22206623)
- Folic Acid inhibits the reaction [1,2-Dimethylhydrazine results in decreased expression of MUC2 mRNA] (PMID 22206623)
- [1,2-Dimethylhydrazine co-treated with Folic Acid] results in decreased expression of MUC20 mRNA (PMID 22206623)
- [1,2-Dimethylhydrazine co-treated with Folic Acid] results in decreased expression of MVB12A mRNA (PMID 22206623)
- Folic Acid inhibits the reaction [1,2-Dimethylhydrazine results in increased expression of MVD mRNA] (PMID 22206623)
- Folic Acid inhibits the reaction [1,2-Dimethylhydrazine results in increased expression of MVP mRNA] (PMID 22206623)
- [1,2-Dimethylhydrazine co-treated with Folic Acid] results in decreased expression of MX2 mRNA (PMID 22206623)
- [1,2-Dimethylhydrazine co-treated with Folic Acid] results in decreased expression of MXD4 mRNA (PMID 22206623)
- Folic Acid inhibits the reaction [1,2-Dimethylhydrazine results in increased expression of MYADM mRNA] (PMID 22206623)
- Folic Acid inhibits the reaction [1,2-Dimethylhydrazine results in decreased expression of MYB mRNA] (PMID 22206623)
- Folic Acid inhibits the reaction [1,2-Dimethylhydrazine results in increased expression of MYBL2 mRNA] (PMID 22206623)
- Folic Acid inhibits the reaction [1,2-Dimethylhydrazine results in increased expression of MYC mRNA] (PMID 22206623)
- [1,2-Dimethylhydrazine co-treated with Folic Acid] results in decreased expression of MYD88 mRNA (PMID 22206623)
- Folic Acid inhibits the reaction [1,2-Dimethylhydrazine results in increased expression of MYG1 mRNA] (PMID 22206623)
- [1,2-Dimethylhydrazine co-treated with Folic Acid] results in decreased expression of MYH9 mRNA (PMID 22206623)
- Folic Acid inhibits the reaction [1,2-Dimethylhydrazine results in increased expression of MYL1 mRNA] (PMID 22206623)
- [1,2-Dimethylhydrazine co-treated with Folic Acid] results in increased expression of MYL12A mRNA (PMID 22206623)
- [1,2-Dimethylhydrazine co-treated with Folic Acid] results in decreased expression of MYL6 mRNA (PMID 22206623)
- [1,2-Dimethylhydrazine co-treated with Folic Acid] results in decreased expression of MYLIP mRNA (PMID 22206623)
- Folic Acid inhibits the reaction [1,2-Dimethylhydrazine results in increased expression of MYLK mRNA] (PMID 22206623)
- [1,2-Dimethylhydrazine co-treated with Folic Acid] results in increased expression of MYNN mRNA (PMID 22206623)
- [1,2-Dimethylhydrazine co-treated with Folic Acid] results in decreased expression of MYO15B mRNA (PMID 22206623)
- Folic Acid inhibits the reaction [1,2-Dimethylhydrazine results in increased expression of MYO18A mRNA] (PMID 22206623)
- [1,2-Dimethylhydrazine co-treated with Folic Acid] results in decreased expression of MYO19 mRNA (PMID 22206623)
- [1,2-Dimethylhydrazine co-treated with Folic Acid] results in decreased expression of MYO1D mRNA (PMID 22206623)
- [1,2-Dimethylhydrazine co-treated with Folic Acid] results in increased expression of MYO5A mRNA (PMID 22206623)
- [1,2-Dimethylhydrazine co-treated with Folic Acid] results in decreased expression of MYO5B mRNA (PMID 22206623)
- [1,2-Dimethylhydrazine co-treated with Folic Acid] results in increased expression of MYO9B mRNA (PMID 22206623)
- Folic Acid inhibits the reaction [1,2-Dimethylhydrazine results in decreased expression of MYRIP mRNA] (PMID 22206623)
- [1,2-Dimethylhydrazine co-treated with Folic Acid] results in decreased expression of MZT1 mRNA (PMID 22206623)
- [1,2-Dimethylhydrazine co-treated with Folic Acid] results in decreased expression of MZT2 mRNA (PMID 22206623)
- Folic Acid inhibits the reaction [1,2-Dimethylhydrazine results in increased expression of N4BP3 mRNA] (PMID 22206623)
- Folic Acid inhibits the reaction [1,2-Dimethylhydrazine results in increased expression of NAA10 mRNA] (PMID 22206623)
- [1,2-Dimethylhydrazine co-treated with Folic Acid] results in increased expression of NAA15 mRNA (PMID 22206623)
- [1,2-Dimethylhydrazine co-treated with Folic Acid] results in decreased expression of NAA20 mRNA (PMID 22206623)
- [1,2-Dimethylhydrazine co-treated with Folic Acid] results in decreased expression of NAA38 mRNA (PMID 22206623)
- [1,2-Dimethylhydrazine co-treated with Folic Acid] results in decreased expression of NAA50 mRNA (PMID 22206623)
- [1,2-Dimethylhydrazine co-treated with Folic Acid] results in increased expression of NAA60 mRNA (PMID 22206623)
- [1,2-Dimethylhydrazine co-treated with Folic Acid] results in decreased expression of NAA80 mRNA (PMID 22206623)
- Folic Acid inhibits the reaction [1,2-Dimethylhydrazine results in increased expression of NAAA mRNA] (PMID 22206623)
- [1,2-Dimethylhydrazine co-treated with Folic Acid] results in decreased expression of NAB1 mRNA (PMID 22206623)
- [1,2-Dimethylhydrazine co-treated with Folic Acid] results in increased expression of NABP2 mRNA (PMID 22206623)
- [1,2-Dimethylhydrazine co-treated with Folic Acid] results in decreased expression of NACA mRNA (PMID 22206623)
- [1,2-Dimethylhydrazine co-treated with Folic Acid] results in decreased expression of NADSYN1 mRNA (PMID 22206623)
- Folic Acid inhibits the reaction [1,2-Dimethylhydrazine results in increased expression of NAGLU mRNA] (PMID 22206623)
- [1,2-Dimethylhydrazine co-treated with Folic Acid] results in decreased expression of NAGPA mRNA (PMID 22206623)
- [1,2-Dimethylhydrazine co-treated with Folic Acid] results in decreased expression of NAIP1 mRNA (PMID 22206623)
- [1,2-Dimethylhydrazine co-treated with Folic Acid] results in decreased expression of NAIP2 mRNA (PMID 22206623)
- [1,2-Dimethylhydrazine co-treated with Folic Acid] results in decreased expression of NAMPT mRNA (PMID 22206623)
- [1,2-Dimethylhydrazine co-treated with Folic Acid] results in decreased expression of NAP1L1 mRNA (PMID 22206623)
- [1,2-Dimethylhydrazine co-treated with Folic Acid] results in decreased expression of NAP1L4 mRNA (PMID 22206623)
- [1,2-Dimethylhydrazine co-treated with Folic Acid] results in increased expression of NAPEPLD mRNA (PMID 22206623)
- [1,2-Dimethylhydrazine co-treated with Folic Acid] results in decreased expression of NAPRT mRNA (PMID 22206623)
- [1,2-Dimethylhydrazine co-treated with Folic Acid] results in decreased expression of NARS1 mRNA (PMID 22206623)
- [1,2-Dimethylhydrazine co-treated with Folic Acid] results in decreased expression of NAT2 mRNA (PMID 22206623)
- [1,2-Dimethylhydrazine co-treated with Folic Acid] results in decreased expression of NATD1 mRNA (PMID 22206623)
- [1,2-Dimethylhydrazine co-treated with Folic Acid] results in decreased expression of NAXD mRNA (PMID 22206623)
- [1,2-Dimethylhydrazine co-treated with Folic Acid] results in decreased expression of NAXE mRNA (PMID 22206623)
- [1,2-Dimethylhydrazine co-treated with Folic Acid] results in decreased expression of NBDY mRNA (PMID 22206623)
- Folic Acid inhibits the reaction [1,2-Dimethylhydrazine results in increased expression of NBR1 mRNA] (PMID 22206623)
- [1,2-Dimethylhydrazine co-treated with Folic Acid] results in increased expression of NCAM1 mRNA (PMID 22206623)
- [1,2-Dimethylhydrazine co-treated with Folic Acid] results in decreased expression of NCAPD2 mRNA (PMID 22206623)
- [1,2-Dimethylhydrazine co-treated with Folic Acid] results in increased expression of NCDN mRNA (PMID 22206623)
- [1,2-Dimethylhydrazine co-treated with Folic Acid] results in decreased expression of NCEH1 mRNA (PMID 22206623)
- [1,2-Dimethylhydrazine co-treated with Folic Acid] results in increased expression of NCKAP5L mRNA (PMID 22206623)
- Folic Acid inhibits the reaction [1,2-Dimethylhydrazine results in increased expression of NCL mRNA] (PMID 22206623)
- [1,2-Dimethylhydrazine co-treated with Folic Acid] results in decreased expression of NCOA1 mRNA (PMID 22206623)
- [1,2-Dimethylhydrazine co-treated with Folic Acid] results in increased expression of NCOA4 mRNA (PMID 22206623)
- [1,2-Dimethylhydrazine co-treated with Folic Acid] results in decreased expression of NCOR1 mRNA (PMID 22206623)
- [1,2-Dimethylhydrazine co-treated with Folic Acid] results in decreased expression of NCOR2 mRNA (PMID 22206623)
- [1,2-Dimethylhydrazine co-treated with Folic Acid] results in decreased expression of NDEL1 mRNA (PMID 22206623)
- [1,2-Dimethylhydrazine co-treated with Folic Acid] results in decreased expression of NDRG1 mRNA (PMID 22206623)
- [1,2-Dimethylhydrazine co-treated with Folic Acid] results in decreased expression of NDRG2 mRNA (PMID 22206623)
- [1,2-Dimethylhydrazine co-treated with Folic Acid] results in increased expression of NDRG4 mRNA (PMID 22206623)
- [1,2-Dimethylhydrazine co-treated with Folic Acid] results in decreased expression of NDUFA1 mRNA (PMID 22206623)
- Folic Acid inhibits the reaction [1,2-Dimethylhydrazine results in increased expression of NDUFA10 mRNA] (PMID 22206623)
- [1,2-Dimethylhydrazine co-treated with Folic Acid] results in decreased expression of NDUFA11 mRNA (PMID 22206623)
- [1,2-Dimethylhydrazine co-treated with Folic Acid] results in decreased expression of NDUFA13 mRNA (PMID 22206623)
- [1,2-Dimethylhydrazine co-treated with Folic Acid] results in decreased expression of NDUFA2 mRNA (PMID 22206623)
- [1,2-Dimethylhydrazine co-treated with Folic Acid] results in increased expression of NDUFA3 mRNA (PMID 22206623)
- [1,2-Dimethylhydrazine co-treated with Folic Acid] results in decreased expression of NDUFA5 mRNA (PMID 22206623)
- [1,2-Dimethylhydrazine co-treated with Folic Acid] results in decreased expression of NDUFA6 mRNA (PMID 22206623)
- [1,2-Dimethylhydrazine co-treated with Folic Acid] results in decreased expression of NDUFA9 mRNA (PMID 22206623)
- [1,2-Dimethylhydrazine co-treated with Folic Acid] results in decreased expression of NDUFAB1 mRNA (PMID 22206623)
- [1,2-Dimethylhydrazine co-treated with Folic Acid] results in decreased expression of NDUFAF1 mRNA (PMID 22206623)
- [1,2-Dimethylhydrazine co-treated with Folic Acid] results in decreased expression of NDUFAF2 mRNA (PMID 22206623)
- [1,2-Dimethylhydrazine co-treated with Folic Acid] results in decreased expression of NDUFAF3 mRNA (PMID 22206623)
- [1,2-Dimethylhydrazine co-treated with Folic Acid] results in decreased expression of NDUFAF6 mRNA (PMID 22206623)
- [1,2-Dimethylhydrazine co-treated with Folic Acid] results in decreased expression of NDUFB10 mRNA (PMID 22206623)
- [1,2-Dimethylhydrazine co-treated with Folic Acid] results in decreased expression of NDUFB11 mRNA (PMID 22206623)
- [1,2-Dimethylhydrazine co-treated with Folic Acid] results in decreased expression of NDUFB2 mRNA (PMID 22206623)
- [1,2-Dimethylhydrazine co-treated with Folic Acid] results in decreased expression of NDUFB3 mRNA (PMID 22206623)
- [1,2-Dimethylhydrazine co-treated with Folic Acid] results in decreased expression of NDUFB4 mRNA (PMID 22206623)
- [1,2-Dimethylhydrazine co-treated with Folic Acid] results in decreased expression of NDUFB6 mRNA (PMID 22206623)
- [1,2-Dimethylhydrazine co-treated with Folic Acid] results in decreased expression of NDUFB7 mRNA (PMID 22206623)
- [1,2-Dimethylhydrazine co-treated with Folic Acid] results in decreased expression of NDUFB8 mRNA (PMID 22206623)
- [1,2-Dimethylhydrazine co-treated with Folic Acid] results in decreased expression of NDUFB9 mRNA (PMID 22206623)
- [1,2-Dimethylhydrazine co-treated with Folic Acid] results in decreased expression of NDUFC1 mRNA (PMID 22206623)
- [1,2-Dimethylhydrazine co-treated with Folic Acid] results in decreased expression of NDUFC2 mRNA (PMID 22206623)
- [1,2-Dimethylhydrazine co-treated with Folic Acid] results in decreased expression of NDUFS1 mRNA (PMID 22206623)
- Folic Acid inhibits the reaction [1,2-Dimethylhydrazine results in increased expression of NDUFS2 mRNA] (PMID 22206623)
- [1,2-Dimethylhydrazine co-treated with Folic Acid] results in decreased expression of NDUFS4 mRNA (PMID 22206623)
- [1,2-Dimethylhydrazine co-treated with Folic Acid] results in decreased expression of NDUFS5 mRNA (PMID 22206623)
- [1,2-Dimethylhydrazine co-treated with Folic Acid] results in decreased expression of NDUFS8 mRNA (PMID 22206623)
- [1,2-Dimethylhydrazine co-treated with Folic Acid] results in increased expression of NDUFV3 mRNA (PMID 22206623)
- Folic Acid inhibits the reaction [1,2-Dimethylhydrazine results in decreased expression of NECAB2 mRNA] (PMID 22206623)
- [1,2-Dimethylhydrazine co-treated with Folic Acid] results in decreased expression of NECAP1 mRNA (PMID 22206623)
- [1,2-Dimethylhydrazine co-treated with Folic Acid] results in decreased expression of NECTIN1 mRNA (PMID 22206623)
- [1,2-Dimethylhydrazine co-treated with Folic Acid] results in decreased expression of NECTIN2 mRNA (PMID 22206623)
- Folic Acid inhibits the reaction [1,2-Dimethylhydrazine results in decreased expression of NEDD1 mRNA] (PMID 22206623)
- [1,2-Dimethylhydrazine co-treated with Folic Acid] results in increased expression of NEDD4 mRNA (PMID 22206623)
- [1,2-Dimethylhydrazine co-treated with Folic Acid] results in decreased expression of NEDD4L mRNA (PMID 22206623)
- [1,2-Dimethylhydrazine co-treated with Folic Acid] results in decreased expression of NEDD8 mRNA (PMID 22206623)
- Folic Acid inhibits the reaction [1,2-Dimethylhydrazine results in increased expression of NEIL1 mRNA] (PMID 22206623)
- [1,2-Dimethylhydrazine co-treated with Folic Acid] results in decreased expression of NEK6 mRNA (PMID 22206623)
- [1,2-Dimethylhydrazine co-treated with Folic Acid] results in decreased expression of NEK7 mRNA (PMID 22206623)
- [1,2-Dimethylhydrazine co-treated with Folic Acid] results in decreased expression of NEK9 mRNA (PMID 22206623)
- [1,2-Dimethylhydrazine co-treated with Folic Acid] results in decreased expression of NELFB mRNA (PMID 22206623)
- [1,2-Dimethylhydrazine co-treated with Folic Acid] results in decreased expression of NELFE mRNA (PMID 22206623)
- [1,2-Dimethylhydrazine co-treated with Folic Acid] results in increased expression of NEMF mRNA (PMID 22206623)
- [1,2-Dimethylhydrazine co-treated with Folic Acid] results in decreased expression of NENF mRNA (PMID 22206623)
- [1,2-Dimethylhydrazine co-treated with Folic Acid] results in decreased expression of NEO1 mRNA (PMID 22206623)
- [1,2-Dimethylhydrazine co-treated with Folic Acid] results in decreased expression of NET1 mRNA (PMID 22206623)
- [1,2-Dimethylhydrazine co-treated with Folic Acid] results in increased expression of NEURL1A mRNA (PMID 22206623)
- [1,2-Dimethylhydrazine co-treated with Folic Acid] results in decreased expression of NEURL1B mRNA (PMID 22206623)
- [1,2-Dimethylhydrazine co-treated with Folic Acid] results in decreased expression of NEURL3 mRNA (PMID 22206623)
- [1,2-Dimethylhydrazine co-treated with Folic Acid] results in decreased expression of NEURL4 mRNA (PMID 22206623)
- [1,2-Dimethylhydrazine co-treated with Folic Acid] results in increased expression of NF1 mRNA (PMID 22206623)
- Folic Acid inhibits the reaction [1,2-Dimethylhydrazine results in increased expression of NF2 mRNA] (PMID 22206623)
- [1,2-Dimethylhydrazine co-treated with Folic Acid] results in decreased expression of NFE2L2 mRNA (PMID 22206623)
- NFE2L2 protein affects the susceptibility to 1,2-Dimethylhydrazine (PMID 26388957)
- [NFE2L2 protein affects the susceptibility to 1,2-Dimethylhydrazine] which affects the susceptibility to sulforaphane (PMID 26388957)
- [NFE2L2 protein affects the susceptibility to 1,2-Dimethylhydrazine] which results in decreased expression of SERPINB5 mRNA (PMID 26388957)
- [NFE2L2 protein affects the susceptibility to 1,2-Dimethylhydrazine] which results in increased expression of TRP53 mRNA (PMID 26388957)
- Folic Acid inhibits the reaction [1,2-Dimethylhydrazine results in increased expression of NFIX mRNA] (PMID 22206623)
